Pathway figure: FOLFIRI plus dulanermin (rhApo2L/TRAIL) in a patient with BRAF-mutant metastatic colon cancer
Paper: FOLFIRI plus dulanermin (rhApo2L/TRAIL) in a patient with BRAF-mutant metastatic colon cancer. Bora Lim, et al. Cancer Biol Ther. 2013 Aug 1;14(8):711-719. PMC3841210
Automatic matches of the figure's words to Homo sapiens gene names (unchecked): DCR, FADD, BID, DIABLO, BAX, FOXO3, CTNNB1, RUNX3

Caption: Figure 7. Apo2L/TRAIL signaling pathway and available agents in clinical trials DD: death domain; FADD: Fas-associated death domain; 3,6,7,8,9,10 indicates each caspase 3 and caspase 6,7,8,9,10 accordingly. Other agent names are listed in the legend section. DR4 and DR5 have a cytoplasmic death domain that is lacking in the decoy receptors (DcR) that bind to Apo2L/TRAIL. Mapatumumab is an agonistic DR4-targeting monoclonal antibody and Lexatumumab, Drozitumab, AMG-655, LBY 135 and CS-1008 are agonistic DR5-targeting monoclonal antibodies. Dulanermin (recombinant human Apo2L/TRAIL) can stimulate pro-apoptotic death receptors on the surface of cancer cells as does native endogenous Apo2L/TRAIL. The extrinsic apoptosis pathway is mediated by the initiator caspase 8 and 10 and the effector caspase 3, 6 and 7. In many cancer cell types, pro-apoptotic receptor agonists induce both the extrinsic and intrinsic (mitochondrion mediated) apoptosis pathways. FOXO3, a direct regulator of the TRAIL gene, binds to the promoter site and regulates transcription. FOXO3 is regulated by other regulators shown in this figure, as well as other mechanisms via c-MET, JNK, IKK and NFkB.
